Calcitriol
Leucoraja erinaceus, Comparative Toxicogenomics Database, MeSH D002117

Interactions in context:
- Calcitriol binds to and affects the activity of VDR protein (PMID 25855982)
